MNXR193240: reaction in the MetaNetX namespace

Reaction: atrochrysone = emodin anthrone + H2O
Mass and charge balanced.
Compounds:
- atrochrysone (MNXM1115092; chebi:150016), C15H14O5, charge 0, SMILES CC1(O)CC(=O)C2=C(C=C3C=C(O)C=C(O)C3=C2O)C1
- emodin anthrone (MNXM11486; chebi:150013), C15H12O4, charge 0, SMILES CC1=CC2=C(C(=O)C3=C(C=C(O)C=C3O)C2)C(O)=C1
- H2O (WATER; mnx:WATER), H2O, charge 0, SMILES [H]O[H]

The same reaction in each source database:
- MetaCyc RXN-21590: atrochrysone => emodin anthrone + H2O + H+
